EC 1.14.19.2, acyl-[acyl-carrier-protein] desaturase (SABIO-RK enzyme)
Other names: acyl-[acyl-carrier protein],hydrogen-donor:oxygen oxidoreductase; stearyl acyl carrier protein desaturase; stearyl-ACP desaturase; acyl-[acyl-carrier-protein], hydrogen-donor:oxygen oxidoreductase
Class: Oxidoreductases > Acting on paired donors with incorporation of molecular oxygen > With oxidation of a pair of donors resulting in the reduction of molecular oxygen to two molecules of water

Reactions measured:
- O2 + Reduced acceptor + Stearoyl-[acyl-carrier protein] <-> 2 H2O + Acceptor + Oleoyl-[acyl-carrier protein]
- O2 + 2 Reduced ferredoxin + Stearoyl-[acyl-carrier protein] <-> 2 H2O + 2 Oxidized ferredoxin + Oleoyl-[acyl-carrier protein]